Organism: Escherichia coli str. K-12 substr. MG1655
Source: Abasy Atlas

Activated targets (6):
- mhpC (b0349), 2-hydroxy-6-ketonona-2,4-dienedioate hydrolase: strong evidence
- mhpB (b0348), 3-(2,3-dihydroxyphenyl)propionate dioxygenase monomer: strong evidence
- mhpA (b0347), 3-(3-hydroxyphenyl)propionate 2-hydroxylase: strong evidence
- mhpF (b0351), acetaldehyde dehydrogenase 2: strong evidence
- mhpE (b0352), 4-hydroxy-2-ketovalerate aldolase: strong evidence
- mhpD (b0350), 2-hydroxypentadienoate hydratase: strong evidence

Regulon: mhpR regulon
Regulator gene: b0346, DNA-binding transcriptional activator MhpR
